One subsystem of OptFlux repository model iJW145, a genome-scale metabolic model of Mycoplasmoides pneumoniae M129: 6 reactions and 7 genes.
The model file names no subsystems; reactions are grouped by the subsystem or pathway that their identifiers have in BiGG, VMH, KEGG or MetaCyc, so a group may be only a fragment of its pathway.

1. Glycerol:NAD+ oxidoreductase
   NAD+ + Glycerol <=> H+ + D-Glyceraldehyde + NADH  (cytosol)
   Genes: MPN564

2. ATP:glycerol 3-phosphotransferase
   ATP + Glycerol => H+ + ADP + sn-Glycerol 3-phosphate  (cytosol)
   Genes: MPN050

3. glycerol-3-phosphate O-acyltransferase (Mpn)
   ACP-R (Mpn) + sn-Glycerol 3-phosphate => acyl carrier protein + 1-acyl-Glycerol 3-phosphate (Mpn)  (cytosol)
   Genes: MPN350 and MPN546

4. 1-acyl-sn-glycerol-3-phosphate acyltransferase
   1-acyl-Glycerol 3-phosphate (Mpn) + ACP-R (Mpn) => acyl carrier protein + phosphatidic acid (Mpn)  (cytosol)
   Genes: MPN299

5. phosphatidate phosphatase
   phosphatidic acid (Mpn) + H2O => Orthophosphate + Diacylglycerol (Mpn)  (cytosol)
   Genes: MPN455

6. ATP:glycerone phosphotransferase
   Glycerone + ATP => H+ + Dihydroxyacetone phosphate + ADP  (cytosol)
   Genes: MPN547

Genes: MPN564, MPN050, MPN299, MPN547, MPN350, MPN546, MPN455

Subsystem: Glycerolipid metabolism